Hippo Signaling Pathway: The Trader of Tumor Microenvironment
The Hippo Signaling Pathway: The Trader of Tumor Microenvironment. Duo Yang, et al. Front Oncol. 2021;11:772134. PMC8632547, F1

Classical signaling Hippo pathway. The target gene cannot be transcribed When the pathway is activated; Conversely, it can be transcribed when the pathway is suppressed. The solid arrow represents promotion, the dotted arrow represents the movement of components and the fork on the solid line represents the occlusion effect.

Possible Homo sapiens genes, matched automatically to the figure's text: SAV1, TAOK2, TAOK3, TAOK1, NF2, LATS1, MOB1A, VGLL4, MST1
